Metabolic pathway of glyceroglycolipid synthesis (a) and phospholipid synthesis (b) in Synechococcus elongatus PCC 7942
Glyceroglycolipid Metabolism Regulations under Phosphate Starvation Revealed by Transcriptome Analysis in Synechococcus elongatus PCC 7942. Xinrui Xu, et al. Mar Drugs. 2020 Jul;18(7):360. PMC7401256, F4

Metabolic pathway of glyceroglycolipid synthesis (a) and phospholipid synthesis (b) in Synechococcus elongatus PCC 7942. Pathways were reconstructed based on the KEGG annotation and the gene expression (colored rectangles) derived from transcriptome data of S. elongatus PCC 7942 (p-value < 0.05). Control groups (+P) are represented by rectangles with crosses. Genes up-regulated under phosphate starvation are indicated in red. Genes down-regulated are indicated in blue. Genes with no significant changes are indicated in black with diagonal lines in rectangles. xylR: xylose repressor (EC: 2.7.1.2); glk: glucokinase (EC: 2.7.1.2); pgm: phosphoglucomutase (EC: 5.4.2.2); galE: UDP-galactose epimerase (EC: 5.1.3.2); sqdB: UDP-sulfoquinovose synthase (EC: 3.13.1.1); sqdX: SQDG synthase (EC: 2.4.1.-); plsY: acyl-phosphate glycerol-3-phosphate acyltransferase (EC: 2.3.1.275); plsC: 1-acyl-sn-glycerol-3-phosphate acyltransferase (EC: 2.3.1.51); dgk: diacylglycerol kinase (EC: 2.7.1.107); mgdA: MGlcDG synthase (EC: 2.4.1.336); mgdE: MGlcDG epimerase (EC: 5.1.3.34); dgdA: DGDG synthase (EC: 2.4.1.241); cds: phosphatidate cytidylyltransferase (EC: 2.7.7.41); pgs: CDP-diacylglycerol-glycerol-3-phosphate 3-phosphatidyltransferase (EC: 2.7.8.5). Glu: glucose; Glu-6-P: glucose-6-phosphate; Glu-1-P: glucose-6-phosphate; UDP-Glu: UDP-glucose; UDP-Gal: UDP-galactose; UDP-Sq: UDP-sulfoquinovose; G-3-P: glycerol-3-phosphate; LPA: Lysophosphatidic acid; PA: phosphatidic acid; DAG: diacylglycerol; CDP-DAG: CDP-diacylglycerol; PGP: phosphatidylglycerophosphate; PG: phosphatidylglycerol; MGlcDG: monoglucosyl diacylglycerol; MGDG: monogalactosyl diacylglycerol; DGDG: digalactosyl diacylglycerol; SQDG: sulfoquinovosyl diacylglycerol.

Automatic matches of the figure's words to Homo sapiens gene names (unchecked): MAP4K3, MUC1, GALE, PGP, LPA, DGKA, DGKG, DGKQ, DGKD, DGKK, DGKH, DGKB, DGKZ, DGKE, DGKI
